Regulated entity: ZNT3-ZNT10 proton-coupled zinc antiporter complex
Type: complex
Organism: Homo sapiens
Identifier: SIGNOR-C691
Members: SLC30A10, SLC30A3

Curated causal relations that act on it:
1. SLC30A10 (Calcium/manganese antiporter SLC30A10) is a component of ZNT3-ZNT10 proton-coupled zinc antiporter complex (complex).
  Evidence (PMID 29048339; Homo sapiens): ZNT transporters function as zinc/proton exchangers [19,20], and can form homodimers or heterodimers. This review outlines the functions of ZNT and ZIP transporters in the regulation and function of secretory pathways, in particular, the early secretory pathway, focusing on several recent aspects of the molecular processes underlying the ER stress response, as well as the activation of zinc-requiring ectoenzymes. Zinc transporters also play important roles in secretory granules/vesicles that contain high amounts of zinc, such as insulin granules, synaptic vesicles, and secretory vesicles involved in milk secretion
2. SLC30A3 (Probable proton-coupled zinc antiporter SLC30A3) is a component of ZNT3-ZNT10 proton-coupled zinc antiporter complex (complex).
  Evidence (PMID 29048339; Homo sapiens): ZNT transporters function as zinc/proton exchangers [19,20], and can form homodimers or heterodimers. This review outlines the functions of ZNT and ZIP transporters in the regulation and function of secretory pathways, in particular, the early secretory pathway, focusing on several recent aspects of the molecular processes underlying the ER stress response, as well as the activation of zinc-requiring ectoenzymes. Zinc transporters also play important roles in secretory granules/vesicles that contain high amounts of zinc, such as insulin granules, synaptic vesicles, and secretory vesicles involved in milk secretion